Relations of Homo sapiens PKN3 in Comparative Toxicogenomics Database, through Pathway Commons
Pathway Commons computed the links between genes from records about chemicals. Many just mean that two genes share a chemical or a treatment in the cited papers.

PKN3 controls expression of HMOX1 [PMID 26275128].
PKN3 is affected by Copper [PMID 30911355]; benzo[a]pyrene [PMID 27901495, 30157460]; bleomycin A5 [PMID 21040473]; cadmium dichloride [PMID 26472689]; caffeine [PMID 35688186]; chelator [PMID 30911355]; cisplatin [PMID 27392435]; cobalt dichloride [PMID 19320972]; cyclosporin A [PMID 20106945]; leflunomide [PMID 28988120]; methylarsonous acid [PMID 24625837]; paracetamol [PMID 29067470]; rotenone [PMID 29955902]; sunitinib [PMID 31533062]; temozolomide [PMID 31758290]; thimerosal [PMID 27188386]; troglitazone [PMID 19140230]; valproic acid [PMID 29154799].